Organism: Homo sapiens

Components:
TIFAB (TRAF-interacting protein with FHA domain-containing protein B, UniProt Q6ZNK6)
TIFA (TRAF-interacting protein with FHA domain-containing protein A, UniProt Q96CG3)

Evidence: physical interaction evidence used in manual assertion (ECO:0000353); intact:EBI-26453779
References: PMID 38442163, PMID 15047173

Complex: TIFA-TIFAB signalling regulator complex
Complex Portal accession: CPX-9661

Formation of the TIFA-TIFAB heterodimer prevents TIFA dimerization, thus blocking the formation of the TRAF6-TIFA E3 ubiquitin ligase complex which is required for NF-kappa-B (P19838) activation.

Gene Ontology: regulation of canonical NF-kappaB signal transduction (GO:0043122)